BMP receptor signaling
Source: NCI Pathway Interaction Database, through Pathway Commons. Organism: Homo sapiens.
Genes (40): AHSG, BAMBI, BMP2, BMP4, BMP6, BMP7, BMPR1A, BMPR1B, BMPR2, CER1, CHRD, CHRDL1, CTDSP1, CTDSP2, CTDSPL, FST, GREM1, HJV, MAP3K7, NOG, NUP214, PPM1A, PPP1CA, PPP1R15A, RGMA, RGMB, SKI, SMAD1, SMAD4, SMAD5, SMAD6, SMAD7, SMAD9, SMURF1, SMURF2, SOSTDC1, TAB1, TAB2, XIAP, ZFYVE16
Pathway Commons derived these pairs by rule from the database's reactions. Any PMIDs belong to those reactions, and may not test the pair.

Network:
- BMP2 changes the state of MAP3K7, TAB1, TAB2 [PMID 9878061, 10748100]; SMAD5 [PMID 8653785, 9136927, 9442019, 10504300, 11100470, 15975920 and 1 more]; SMAD9 [PMID 8653785, 9136927, 10814522, 11100470, 15975920, 16931515].
- Each of BMP4, HJV, RGMA, RGMB, XIAP changes the state of MAP3K7, TAB1, TAB2 [PMID 9878061, 10748100].
- BMP6 changes the state of SMAD1 [PMID 10504300, 16931515]; SMAD5 [PMID 9442019, 10504300, 15975920, 16931515].
- BMPR1A changes the state of MAP3K7, TAB1, TAB2 [PMID 9878061, 10748100]; SMAD1 [PMID 8653785, 9136927, 10232991, 10504300, 11100470, 11752631 and 6 more]; SMAD5 [PMID 8653785, 9136927, 9442019, 10504300, 11100470, 11752631 and 6 more]; SMAD9 [PMID 8653785, 9136927, 10814522, 11100470, 11752631, 15871923 and 5 more].
- BMPR1B changes the state of MAP3K7, TAB1, TAB2 [PMID 9878061, 10748100]; SMAD1 [PMID 8653785, 9136927, 9335504, 10232991, 10504300, 11100470 and 28 more]; SMAD5 [PMID 8653785, 9136927, 9442019, 10504300, 11100470, 11752631 and 6 more]; SMAD9 [PMID 8653785, 9136927, 10814522, 11100470, 11752631, 15871923 and 5 more].
- BMPR2 changes the state of MAP3K7, TAB1, TAB2 [PMID 9878061, 10748100]; SMAD1 [PMID 8653785, 9136927, 9748228, 9920917, 10504300, 10716993 and 13 more]; SMAD5 [PMID 8653785, 9136927, 9442019, 9748228, 9920917, 10504300 and 15 more]; SMAD9 [PMID 8653785, 9136927, 9748228, 9920917, 10716993, 10814522 and 14 more].
- NUP214 changes the state of SMAD1 [PMID 8653785, 9136927, 17289590]; SMAD4 [PMID 8653785, 9136927, 11294908, 12191473, 12592392, 12917407 and 1 more].
- SMAD6 changes the state of MAP3K7, TAB1, TAB2 [PMID 9878061, 10748100]; SMAD1, SMAD4 [PMID 8653785, 9136927, 17289590].
- SMAD7 changes the state of SMAD1 [PMID 8653785, 9136927, 10444327, 17289590, 21947082, 22344298 and 1 more]; SMAD4 [PMID 8653785, 9136927, 17289590, 18568018].
- SMURF1 changes the state of SMAD1 [PMID 8653785, 9136927, 10458166, 11016919, 11158580, 17289590]; SMAD4 [PMID 8653785, 9136927, 17289590].
- Each of BMP2, BMP4, HJV, RGMA, RGMB controls phosphorylation of SMAD5 [PMID 9442019, 10504300, 15975920, 16931515]; SMAD9 [PMID 10814522, 15975920, 16931515].
- BMP6 controls phosphorylation of SMAD1 [PMID 10504300, 16931515]; SMAD5 [PMID 9442019, 10504300, 15975920, 16931515].
- BMPR1A controls phosphorylation of SMAD1 [PMID 10232991, 10504300, 11752631, 14687659, 15871923, 16123801 and 3 more]; SMAD5 [PMID 9442019, 10504300, 11752631, 15871923, 15975920, 16123801 and 3 more]; SMAD9 [PMID 10814522, 11752631, 15871923, 15975920, 16123801, 16762360 and 2 more].
- BMPR1B controls phosphorylation of SMAD1 [PMID 9136927, 9335504, 10232991, 10504300, 11752631, 14687659 and 26 more]; SMAD5 [PMID 9442019, 10504300, 11752631, 15871923, 15975920, 16123801 and 3 more]; SMAD9 [PMID 10814522, 11752631, 15871923, 15975920, 16123801, 16762360 and 2 more].
- BMPR2 controls phosphorylation of SMAD1 [PMID 9748228, 9920917, 10504300, 10716993, 11376112, 11376113 and 10 more]; SMAD5 [PMID 9442019, 9748228, 9920917, 10504300, 10716993, 11376112 and 12 more]; SMAD9 [PMID 9748228, 9920917, 10716993, 10814522, 11376112, 11376113 and 11 more].
- Each of CTDSP1, CTDSP2, CTDSPL controls phosphorylation of SMAD1 [PMID 17085434].
- PPM1A controls phosphorylation of SMAD1 [PMID 10504300, 16931515]; SMAD5 [PMID 9442019, 10504300, 15975920, 16931515]; SMAD9 [PMID 10814522, 15975920, 16931515].
- NUP214 controls transport of SMAD1 [PMID 8653785, 9136927, 17289590]; SMAD4 [PMID 8653785, 9136927, 11294908, 12191473, 12592392, 12917407 and 1 more].
- Each of SMAD6, SMAD7, SMURF1 controls transport of SMAD1, SMAD4 [PMID 8653785, 9136927, 17289590].
- Found in complexes with one another: BMP2, BMPR1A, BMPR2, HJV, PPP1CA, PPP1R15A, ZFYVE16 [PMID 10232991, 10881198, 11752591, 14687659, 15871923].
- Found in complexes with one another: BMP2, BMPR1B, BMPR2, RGMA, SMAD7, SMURF1 [PMID 10232991, 11057902, 11278251, 11752591, 11784015, 14687659 and 1 more].
- Found in complexes with one another: BMP2, BMPR1A, BMPR2, FST, RGMB.
- Found in complexes with one another: BMP2, BMPR1A, BMPR2, HJV, XIAP [PMID 14687659].
- Found in complexes with one another: AHSG, BMP2.
- Found in complexes with one another: BMP2, CER1.
- Found in complexes with one another: BMP2, CHRD.
- Found in complexes with one another: BMP2, CHRDL1.
- Found in complexes with one another: BMP2, GREM1.
- Found in complexes with one another: BMP2, NOG.
- Found in complexes with one another: BMP2, SOSTDC1.
- Found in complexes with one another: BMP4, BMPR1A, BMPR2, HJV, PPP1CA, PPP1R15A, ZFYVE16 [PMID 10881198, 11752591, 15871923].
- Found in complexes with one another: BMP4, BMPR1B, RGMA, SMAD7, SMURF1 [PMID 11752591, 15871923].
- Found in complexes with one another: BMP4, BMPR1B, FST, RGMB.
- Found in complexes with one another: BMP4, BMPR1B, HJV, XIAP [PMID 14687659].
- Found in complexes with one another: AHSG, BMP4.
- Found in complexes with one another: BMP4, CER1.
- Found in complexes with one another: BMP4, CHRD.
- Found in complexes with one another: BMP4, CHRDL1.
- Found in complexes with one another: BMP4, GREM1.
- Found in complexes with one another: BMP4, NOG.
- Found in complexes with one another: BMP4, SOSTDC1.
- Found in complexes with one another: BMPR1A, RGMA, SMAD7, SMURF1 [PMID 11057902, 11784015].
- Found in complexes with one another: BMP7, BMPR1A, BMPR2, SMAD6, SMURF1 [PMID 11057902, 11752591, 11784015, 15871923].
- Found in complexes with one another: BMP6, BMPR1A, BMPR2 [PMID 11752591, 15871923].
- Found in complexes with one another: BAMBI, BMPR1A.
- Found in complexes with one another: BMPR1B, PPP1CA, PPP1R15A, RGMA, ZFYVE16.
- Found in complexes with one another: BMP7, BMPR1B, SMAD6 [PMID 11057902, 11752591, 11784015, 15871923].
- Found in complexes with one another: BMP6, BMPR1B [PMID 11752591, 15871923].
- Found in complexes with one another: BAMBI, BMPR1B.
- Found in complexes with one another: HJV, SMAD7, SMURF1.
- Found in complexes with one another: RGMB, SMAD7, SMURF1.
- Found in complexes with one another: SMAD1, SMAD6, SMURF1 [PMID 14687659].
- Found in complexes with one another: SMAD5, SMAD6, SMURF1.
- Found in complexes with one another: FST, HJV.
- Found in complexes with one another: FST, RGMA.
- Found in complexes with one another: RGMA, XIAP.
- Found in complexes with one another: PPP1CA, PPP1R15A, RGMB, ZFYVE16.
- Found in complexes with one another: RGMB, XIAP.
- Found in complexes with one another: SMAD1, ZFYVE16.
- Found in complexes with one another: SMAD1, SMAD7.
- Found in complexes with one another: BMP7, FST.
- Found in complexes with one another: MAP3K7, SMAD6 [PMID 14687659].
- Found in complexes with one another: BMP7, SOSTDC1.
- Found in complexes with one another: SKI, SMAD1 [PMID 11752591].
- Found in complexes with one another: SMAD1, SMAD4 [PMID 10232991, 10775259, 11752591, 14681455, 15871923, 16123801 and 1 more].
- Found in complexes with one another: SMAD1, SMURF2.
- Found in complexes with one another: AHSG, BMP6.
- Found in complexes with one another: SKI, SMAD5 [PMID 11752591].
- Found in complexes with one another: SMAD4, SMAD5 [PMID 11752591, 15871923, 16123801].
- Found in complexes with one another: MAP3K7, TAB1 [PMID 11460167, 12242293, 12620219, 14687659, 14743216, 15733830 and 2 more].
- Found in complexes with one another: MAP3K7, TAB2 [PMID 11460167, 12242293, 12620219, 14743216, 17098202, 20005846].
- Found in complexes with one another: SMAD4, SMAD9 [PMID 11752591, 15871923, 16123801].